Regulon: AraC regulon
Organism: Escherichia coli str. K-12 substr. MG1655
Source: RegPrecise 3
Regulator type: Transcription factor
Regulation mode: activator (repressor)
Size: 11 genes in 4 operons
Method: comparative genomics reconstruction; positions are relative to the first gene's start codon
Biological process: Arabinose utilization
Effector: Arabinose
Regulator family: AraC
Regulator locus tag: b0064
Regulog: AraC - Enterobacterales

Regulated operons:
Operon araF-araG-araH
  Sites: CAAGGATTTCCAGGCTA-(4)-TATGGATTAATCTGCTG at -284 (score 8.6); TATGTCTTTTCCCGCTA-(4)-TATGCACGTTCTCACTG at -209 (score 7.6)
  araF (b1901): L-arabinose-binding periplasmic protein precursor AraF (TC 3.A.1.2.2)
  araG (b1900): L-arabinose transport ATP-binding protein AraG (TC 3.A.1.2.2)
  araH (b4460): L-arabinose transport system permease protein (TC 3.A.1.2.2)
Operon araC
  Sites: TCAGGTAGGATCCGCTA-(4)-TATGGATAAAAATGCTA at -277 (score 8); TGTGGACTTTTCTGCCG-(4)-TATAGACACTTTTGTTA at -203 (score 8.7)
  araC (b0064): Arabinose operon regulatory protein, AraC family
Operon ytfQ-ytfR-ytfT-yjfF
  Site: GAGCAGGAAAATCCATA-(4)-TAGCCGCATTTTTCATA at -188 (score 7.8)
  ytfQ (b4227): Galactose/arabinose ABC transport system, periplasmic binding protein YtfQ precursor
  ytfR (b4485): Galactose/arabinose ABC transport system, ATP-binding protein YtfR (EC 3.6.3.17)
  ytfT (b4230): Galactose/arabinose ABC transport system, permease protein YtfT
  yjfF (b4231): Galactose/arabinose ABC transport system, permease protein YjfF
Operon araB-araA-araD
  Sites: TAACAAAAGTGTCTATA-(4)-CGGCAGAAAAGTCCACA at -173 (score 8.7); TAGCATTTTTATCCATA-(4)-TAGCGGATCCTACCTGA at -99 (score 8)
  araB (b0063): Ribulokinase (EC 2.7.1.16)
  araA (b0062): L-arabinose isomerase (EC 5.3.1.4)
  araD (b0061): L-ribulose-5-phosphate 4-epimerase (EC 5.1.3.4)
